Curated chemical-gene interactions, Comparative Toxicogenomics Database
Organism: Pelophylax lessonae

The compound results in increased expression of mRNA:
- CNR1, CYP19A1, FSHR, LHR (PMID 26586207)

The compound results in decreased expression of mRNA:
- GNRH1, GNRHR1, GNRHR2, KISS1R (PMID 26586207)

The compound results in increased expression of protein:
- CYP19A1, FAAH (PMID 26586207)

The compound affects the expression of mRNA:
- GNRH2, GNRHR3 (PMID 26586207)

The compound results in decreased expression of protein:
- KISS1, KISS1R (PMID 26586207)

Interactions in context:
- Rimonabant inhibits the reaction [the compound results in increased expression of CNR1 mRNA] (PMID 26586207)
- Rimonabant inhibits the reaction [the compound results in increased expression of CYP19A1 mRNA] (PMID 26586207)
- Rimonabant inhibits the reaction [the compound results in increased expression of CYP19A1 protein] (PMID 26586207)
- Fulvestrant inhibits the reaction [the compound results in increased expression of FAAH protein] (PMID 26586207)
- Rimonabant inhibits the reaction [the compound results in increased expression of FAAH protein] (PMID 26586207)
- Rimonabant inhibits the reaction [the compound results in increased expression of FSHR mRNA] (PMID 26586207)
- Rimonabant inhibits the reaction [the compound results in decreased expression of GNRH1 mRNA] (PMID 26586207)
- Rimonabant affects the reaction [the compound affects the expression of GNRH2 mRNA] (PMID 26586207)
- Rimonabant inhibits the reaction [the compound results in decreased expression of GNRHR1 mRNA] (PMID 26586207)
- Rimonabant inhibits the reaction [the compound results in decreased expression of GNRHR2 mRNA] (PMID 26586207)
- Rimonabant affects the reaction [the compound affects the expression of GNRHR3 mRNA] (PMID 26586207)
- Rimonabant inhibits the reaction [the compound results in decreased expression of KISS1 protein] (PMID 26586207)
- Rimonabant inhibits the reaction [the compound results in decreased expression of KISS1R mRNA] (PMID 26586207)
- Rimonabant inhibits the reaction [the compound results in decreased expression of KISS1R protein] (PMID 26586207)
- Rimonabant inhibits the reaction [the compound results in increased expression of LHR mRNA] (PMID 26586207)

Effects on cell and tissue processes:
- the compound affects estrogen metabolic process, in Testis (PMID 26586207)
- [the compound affects estrogen metabolic process] which results in increased abundance of Estradiol, in Testis (PMID 26586207)
- the compound affects testosterone biosynthetic process, in Testis (PMID 26586207)
- [the compound affects testosterone biosynthetic process] which results in decreased abundance of Testosterone, in Testis (PMID 26586207)

Compound: anandamide (MeSH C078814)
